L-lysine biosynthesis via DAP pathway in Salmonella agona (strain SL483)

Class: Amino-acid biosynthesis

Sub-pathway: (S)-tetrahydrodipicolinate from L-aspartate
Step 4 of 4: 4-hydroxy-tetrahydrodipicolinate reductase, gene dapB (SeAg_B0071), UniProt B5F744, EC 1.17.1.8
  (S)-2,3,4,5-tetrahydrodipicolinate + NAD(+) + H2O = (2S,4S)-4-hydroxy-2,3,4,5-tetrahydrodipicolinate + NADH + H(+) [RHEA:35323]
  (S)-2,3,4,5-tetrahydrodipicolinate + NADP(+) + H2O = (2S,4S)-4-hydroxy-2,3,4,5-tetrahydrodipicolinate + NADPH + H(+) [RHEA:35331]
  Location: Cytoplasm
  Evidence for the pathway: by sequence model

Sub-pathway: LL-2,6-diaminopimelate from (S)-tetrahydrodipicolinate (succinylase route)
Step 1 of 3: 2,3,4,5-tetrahydropyridine-2,6-dicarboxylate N-succinyltransferase, gene dapD (SeAg_B0252), UniProt B5F8S7, EC 2.3.1.117
  (S)-2,3,4,5-tetrahydrodipicolinate + succinyl-CoA + H2O = (S)-2-succinylamino-6-oxoheptanedioate + CoA [RHEA:17325]
  Location: Cytoplasm
  Evidence for the pathway: by sequence model
Step 3 of 3: Succinyl-diaminopimelate desuccinylase, gene dapE (SeAg_B2627), UniProt B5F0L0, EC 3.5.1.18
  N-succinyl-(2S,6S)-2,6-diaminopimelate + H2O = (2S,6S)-2,6-diaminopimelate + succinate [RHEA:22608]
  Cofactors: Zn(2+), Co(2+)
  Evidence for the pathway: by sequence model

Sub-pathway: DL-2,6-diaminopimelate from LL-2,6-diaminopimelate
Step 1 of 1: Diaminopimelate epimerase, gene dapF (SeAg_B4175), UniProt B5EZS3, EC 5.1.1.7
  (2S,6S)-2,6-diaminopimelate = meso-2,6-diaminopimelate [RHEA:15393]
  Location: Cytoplasm
  Function: Catalyzes the stereoinversion of LL-2,6-diaminopimelate (L,L-DAP) to meso-diaminopimelate (meso-DAP), a precursor of L-lysine and an essential component of the bacterial peptidoglycan.
  Evidence for the pathway: by sequence model
